L-isoleucine biosynthesis in Buchnera aphidicola subsp. Macrosiphoniella ludovicianae

Class: Amino-acid biosynthesis

Sub-pathway: L-isoleucine from 2-oxobutanoate
Step 2 of 4: Ketol-acid reductoisomerase (NADP(+)), gene ilvC, UniProt Q9AQ96, EC 1.1.1.86
  (2R)-2,3-dihydroxy-3-methylbutanoate + NADP(+) = (2S)-2-acetolactate + NADPH + H(+) [RHEA:22068]
  (2R,3R)-2,3-dihydroxy-3-methylpentanoate + NADP(+) = (S)-2-ethyl-2-hydroxy-3-oxobutanoate + NADPH + H(+) [RHEA:13493]
  Cofactors: Mg(2+)
  Evidence for the pathway: by similarity
